Nab2 (MGI:MGI:107563)
Organism: Mus musculus
Type: Gene Ontology causal activity model

Annotated activities:
- Nab2 acts causally upstream of or within regulation of DNA-templated transcription [PMID 16136673]
- Nab2 acts causally upstream of or within regulation of epidermis development [PMID 16136673]
- Nab2 acts causally upstream of or within endochondral ossification [PMID 16136673]
- Nab2 acts causally upstream of or within myelination [PMID 16136673]
- Nab2 acts causally upstream of or within Schwann cell differentiation [PMID 16136673]
- Nab2 acts causally upstream of or within negative regulation of transcription by RNA polymerase III [PMID 8668170]
- Nab2 has transcription factor binding [PMID 8668170]
Other statements:
- Nab2 (located in nucleus) [PMID 8668170]